Involvement of inflammation and its related microRNAs in hepatocellular carcinoma
Involvement of inflammation and its related microRNAs in hepatocellular carcinoma. Ke Jin, et al. Oncotarget. 2017 Mar 28;8(13):22145-22165. PMC5400654, F1

TGF-β signaling pathway is initiated by binding of TGF-β ligands to TβRII and TβRI. The Smad pathway is mediated by phosphorylation of TβRI by TβRII and subsequent activation of Smad2/3. Activated Smad2/3 form complexes with Smad4 and translocate into the nucleus. The Non-Smad pathway takes place through multiple intracellular signaling cascades such as Par6-Smurf1-RhoA, RAS-RAF-MEK-ERK and PI3K/Akt pathway. Other signaling pathways, such as Wnt, Notch and HIF-1α, are also involved in EMT. Wnt signaling promotes EMT by inhibiting GSK3β to stabilize β-catenin, which translocates to the nucleus with LEF/TCF. The interaction between Delta/Jagged and its receptor Notch induces the release of Notch ICD. Hypoxia in the tumor microenvironment promotes EMT through HIF-1α and crosstalks with Wnt and Notch pathways. Activation of above pathways induces the expression of master regulators of EMT including Snail1/2, Twist and ZEB1/2 families, which can initiate a coordinated transcriptional network leading to suppression of epithelial marker and up-regulation of mesenchymal marker expressions.

Candidate Homo sapiens genes, from OCR of the figure and alias matching: SMAD4, SMAD2, SMAD3, SMURF1, CTNNB1, RHOA, RBPJ, SRF, ATF2, ZEB2, ZEB1, CDH1, CDH2, VTN
Candidate Mus musculus genes, from OCR of the figure and alias matching: ras, Smad4, Smad2, Smad3, Smurf1, Ctnnb1, Hif1a, Rhoa, Rbpj, Csl, Srf, Atf2, Zeb2, Zeb1, Cdh1, Cdh2, Vtn
